Candidate Homo sapiens genes, from OCR of the figure and alias matching: COA3, FGFR2, AKT3, DAPK2, GNG2, PDGFA, GNG7, ARNT2, TGFB3, TGFBR2, LAMA2, IKBKB, PDGFRB, WNT6, ADCY4, EGF, VEGFB, MSH2, CTBP2, EGLN3, ZBTB16, EDNRA, ERBB2, RXRG, LAMA3, PTEN, CDKN2A, PIK3CA, PRKACA, BMP2, GNA12, EDNRB, ITGA3, CASP9, HDAC2, CXCL12, CEBPA

Caption: The differential network of cancer pathway between BRCA tumor samples and controls. An edge presented in the differential network means the dependency of corresponding pair genes is different between two condition-specific groups. The red nodes stand for hub genes. (a) Differential network estimated by JDINAC; The orange edges indicate the top 10 differential dependency pairs. (b) Differential network estimated by DiffCorr; (c) Differential network estimated by DEDN; (d) Differential network estimated by cPLR
Paper: JDINAC: joint density-based non-parametric differential interaction network analysis and classification using high-dimensional sparse omics data. Jiadong Ji, et al. Bioinformatics. 2017 Oct 1;33(19):3080-3087. PMC5870609, F5
Pathway figure: Differential network of cancer pathway between BRCA tumor samples and controls
